Data on one enzyme class from the literature (BRENDA) (part 1 of 3)
Reaction: 2,6-dioxo-6-phenylhexa-3-enoate + H2O = benzoate + 2-oxopent-4-enoate

Reaction and mechanism:
- 2,6-dioxo-6-phenylhexa-3-enoate + H2O = benzoate + 2-oxopent-4-enoate (although MCP hydrolases have a catalytic serine in the active site, the mechanism proceeds via a geminal diol, rather than an acyl-enzyme intermediate, reaction mechanism of the hydrolysis reaction, overview. MCP hydrolases accept alternative nucleophiles in addition to water, and accepts hydroxylamine in the C-C cleavage reaction. The Ser-His-Asp triad containing enzyme BphD most likely shows the formation of a covalent acyl enzyme intermediate, reaction mechanism, overview); Paraburkholderia xenovorans, Rhodococcus sp. [Siirola 2013]
- 2,6-dioxo-6-phenylhexa-3-enoate + H2O = benzoate + 2-oxopent-4-enoate (catalytic mechanism involving enol-to-keto tautomerization that consists of two elementary reactions, the calculated Boltzmann weighted average barriers favor a substrate-assisted acylation mechanism, and the most feasible acylation pathway involves a catalytic triad, Ser-His-Asp. The product (2-hydroxypenta-2,4-dienoic acid) of the acylation process is replaced by three water molecules, and one of which is involved in the deacylation process, quantum mechanics/molecular mechanics study, overview); Paraburkholderia xenovorans [Li 2015]
- 2,6-dioxo-6-phenylhexa-3-enoate + H2O = benzoate + 2-oxopent-4-enoate (formation of a catalytic intermediate carbanion during hydrolysis, the carbanion abstracts a proton from Ser112, thereby completing tautomerization and generating a serinate for nucleophilic attack on the C6-carbonyl, catalytic mechanism, overview. BphD is a half-site reactive enzyme with versatility of the Ser-His-Asp triad, role of the catalytic His in acylation and deacylation); Paraburkholderia xenovorans [Ruzzini 2012b]
- 2,6-dioxo-6-phenylhexa-3-enoate + H2O = benzoate + 2-oxopent-4-enoate (general base and nucleophilic catalytic reaction mechanisms, overview); Paraburkholderia xenovorans [Ruzzini 2012a]
- 2,6-dioxo-6-phenylhexa-3-enoate + H2O = benzoate + 2-oxopent-4-enoate (mechanism may involve an Asp-Ser-His catalytic triad); Comamonas testosteroni [Ahmad 1995]

Natural substrates and products:
- MCP hydrolases catalyse the C-C bond cleavage of compounds with a common structure, 2-hydroxy-6-oxohexa-2,4-dienoate with different substituents at the C-6 carbon; Paraburkholderia xenovorans, Rhodococcus sp., Rhodococcus sp. RHA1 [Siirola 2013]
- enzyme is involved in the degradation of biphenyl; Pseudomonas cruciviae, Pseudomonas cruciviae S93 B1 [Omori 1986]
- enzyme is involved in the degradative pathway for dibenzofuran; Sphingomonas sp., Sphingomonas sp. RW1 [Buenz 1993]
- 2,6-dioxo-6-phenylhexa-3-enoate + H2O -> benzoate + 2-oxopent-4-enoate; Paraburkholderia xenovorans, Rhodococcus sp., Rhodococcus sp. RHA1, Dyella ginsengisoli, Dyella ginsengisoli LA-4 [Siirola 2013, Zhou 2013, Li 2015]
- 2-hydroxy-6-oxo-6-(2-hydroxyphenyl)-hexa-2,4-dienoate + H2O -> 2-oxopent-4-enoate + salicylate (the enzyme is involved in the biodegradation of biphenyl); Arthrobacter sp. YC-RL1 [Jia 2019]
- 2-hydroxy-6-oxo-6-(2-hydroxyphenyl)-hexa-2,4-dienoate + H2O -> 2-oxopent-4-enoate + salicylate + H+ (product: enzyme is involved in metabolism of 2,2'-dihydroxybiphenyl); Pseudomonas sp., Pseudomonas sp. HBP1 [Kohler 1993]
- 2-hydroxy-6-oxo-6-phenylhexa-2,4-dienoic acid + H2O -> 2-hydroxypenta-2,4-dienoic acid + benzoate (i.e. HOPDA); Paraburkholderia xenovorans [Ruzzini 2012b]
- 4,11-dicarboxy-8-hydroxy-9-methoxy-2-hydroxy-6-oxo-6-phenyl-hexa-2,4-dienoate + H2O -> 5-carboxyvanillate + 4-carboxy-2-hydroxypenta-2,4-dienoate (the enzyme is involved in the catabolism of 2,2'-dihydroxy-3,3'-dimethoxy-5,5'-dicarboxybiphenyl, a lignin-derived biphenyl); Sphingobium sp. SYK-6 [Kuatsjah 2018]

Substrates and products:
- 6-acryl-2-hydroxy-6-ketohexa-2,4-dienoic acids synthesized as substrates for C-C hydrolase BphD; Pseudomonas sp., Pseudomonas sp. LB400 [Speare 2004]
- enzyme BphD accepts small alcohols such as methanol, ethanol, n-propanol and 2-propanol as nucleophiles in C-C bond cleavage of 2,6-dioxo-6-phenylhexa-3-enoate, thereby directly forming benzoate esters.Iin addition to the hydrolysis of C-C bonds, BphD also hydrolyses the ester bond in para-substituted nitrophenyl benzoates; Paraburkholderia xenovorans, Rhodococcus sp., Rhodococcus sp. RHA1 [Siirola 2013]
- faint activity towards 2-hydroxy-6-oxohepta-2,4-dienoate and 2-hydroxymuconic semialdehyde; Bacillus sp. (in: Bacteria), Bacillus sp. (in: Bacteria) JF8 [Mukerjee-Dhar 2005]
- first total synthesis of meta ring fission intermediates, 6-acryl-2-hydroxy-6-ketohexa-2,4-dienoic acids synthesized as substrates for C-C hydrolase BphD; Pseudomonas sp., Pseudomonas sp. LB400 [Speare 2002]
- key role of non-active-site residue Met148 on the catalytic efficiency of meta-cleavage product hydrolase BphD; Dyella ginsengisoli, Dyella ginsengisoli LA-4 [Zhou 2013]
- (2E,4E)-2-hydroxy-6-(4-chlorophenyl)-6-oxohexa-2,4-dienoic acid + H2O -> 4-chlorobenzoate + (2E)-2-hydroxypenta-2,4-dienoic acid; Rhodococcus globerulus, Rhodococcus globerulus P6, Burkholderia cepacia, Burkholderia cepacia LB400 [Seah 2001, Seah 2000]
- (2E,4E)-2-hydroxy-6-oxo-6-phenylhexa-2,4-dienoic acid + H2O -> benzoate + (2E)-2-hydroxypenta-2,4-dienoic acid; Rhodococcus globerulus, Rhodococcus globerulus P6, Burkholderia cepacia, Burkholderia cepacia LB400, Bacillus sp. (in: Bacteria), Bacillus sp. (in: Bacteria) JF8 [Seah 2001, Seah 2000, Mukerjee-Dhar 2005]
- (2E,4E)-6-(2-chlorophenyl)-2-hydroxy-6-oxohexa-2,4-dienoic acid + H2O -> 2-chlorobenzoate + (2E)-2-hydroxypenta-2,4-dienoic acid; Rhodococcus globerulus, Rhodococcus globerulus P6, Burkholderia cepacia, Burkholderia cepacia LB400 [Seah 2001, Seah 2000]
- (2E,4E)-6-(3,4-dichlorophenyl)-2-hydroxy-6-oxohexa-2,4-dienoic acid + H2O -> 3,4-dichlorobenzoate + (2E)-2-hydroxypenta-2,4-dienoic acid; Rhodococcus globerulus, Rhodococcus globerulus P6 [Seah 2001]
- (2E,4E)-6-(3,5-chlorophenyl)-2-hydroxy-6-oxohexa-2,4-dienoic acid + H2O -> 3,5-dichlorobenzoate + (2E)-2-hydroxypenta-2,4-dienoic acid; Rhodococcus globerulus, Rhodococcus globerulus P6 [Seah 2001]
- (2E,4E)-6-(3-chlorophenyl)-2-hydroxy-6-oxohexa-2,4-dienoic acid + H2O -> 3-chlorobenzoate + (2E)-2-hydroxypenta-2,4-dienoic acid; Rhodococcus globerulus, Burkholderia cepacia, Burkholderia cepacia LB400 [Seah 2001, Seah 2000]
- (2E,4Z)-2,4-dihydroxy-6-oxo-6-phenylhexa-2,4-dienoic acid + H2O -> benzoate + (2E)-2,4-dihydroxypenta-2,4-dienoic acid; Rhodococcus globerulus, Burkholderia cepacia, Burkholderia cepacia LB400 [Seah 2001, Seah 2000]
- (2E,4Z)-4-chloro-2-hydroxy-6-oxo-6-phenylhexa-2,4-dienoic acid + H2O -> benzoate + (2E)-4-chloro-2-hydroxypenta-2,4-dienoic acid; Rhodococcus globerulus, Burkholderia cepacia [Seah 2001, Seah 2000]
- (2E,4Z)-5-chloro-2-hydroxy-6-oxo-6-phenylhexa-2,4-dienoic acid + H2O -> benzoate + (2E,4Z)-5-chloro-2-hydroxypenta-2,4-dienoic acid; Rhodococcus globerulus, Burkholderia cepacia [Seah 2001, Seah 2000]
- (2Z,4E)-3-chloro-2-hydroxy-6-oxo-6-phenylhexa-2,4-dienoic acid + H2O -> benzoate + (2Z)-3-chloro-2-hydroxypenta-2,4-dienoic acid; Rhodococcus globerulus, Burkholderia cepacia [Seah 2001, Seah 2000]
- 2,6-dihydroxy-6-phenylhexa-2,4-dienoate -> benzaldehyde + (2E)-2-hydroxypenta-2,4-dienoic acid; Pseudomonas sp., Pseudomonas sp. LB400 [Speare 2004]
- 2,6-dioxo-6-phenylhexa-3-enoate + H2O -> benzoate + 2-oxopent-4-enoate (enzyme BphD catalyses the hydrolysis of 2-hydroxy-6-oxo-6-phenylhexa-2,4-dienoic acid, HOPDA, and many substrate analogues); Paraburkholderia xenovorans, Rhodococcus sp., Rhodococcus sp. RHA1 [Siirola 2013]
- 2-hydroxy-6-oxo-6-(2,3-dihydroxyphenyl)-hexa-2,4-dienoate + H2O -> 2,3-dihydroxybenzoate + 2-oxopent-4-enoate + H+ (product: enzyme is involved in metabolism of 2,2'-dihydroxybiphenyl); Pseudomonas sp., Pseudomonas sp. HBP1 [Kohler 1993]
- 2-hydroxy-6-oxo-6-(2-aminophenyl)hexa-2,4-dienoic acid + H2O -> 2-aminobenzoic acid + 2-hydroxypenta-2,4-dienoic acid; Pseudomonas sp., Pseudomonas sp. LD2 [Riddle 2003]
- 2-hydroxy-6-oxo-6-(2-hydroxyphenyl)-hexa-2,4-dienoate + H2O -> 2-oxopent-4-enoate + salicylate; Arthrobacter sp. YC-RL1 [Jia 2019]
- 2-hydroxy-6-oxo-6-(2-hydroxyphenyl)-hexa-2,4-dienoate + H2O -> 2-oxopent-4-enoate + salicylate (the enzyme (BphD) utilizes a water-assisted nucleophilic mechanism, which contains acylation and deacylation stages. In acylation reaction, an active site water molecule assists the proton transfer from Ser112 to the carbanion intermediate (substrate) by forming hydrogen bonds with Ser112 and His265, and this proton transfer is in concert with the nucleophilic attack of deprotonated Ser112 on the C6-carbonyl of substrate to form the acylated intermediate. In deacylation, the Asp237-His265 dyad acts as a general base to activate the hydrolytic water, whose nucleophilic attack leads to the collapses of acyl-enzyme intermediate. The acylation and deacylation process correspond to the highest energy barriers of 21.0 and 23.9 kcal/mol, respectively. During the catalytic reaction, the active site water and Asp237-His265 dyad play an important role for each elementary steps); Paraburkholderia xenovorans [Dong 2017]
- 2-hydroxy-6-oxo-6-(2-hydroxyphenyl)hexa-2,4-dienoate + H2O -> 2-oxopent-4-enoate + salicylate; Sphingomonas sp., Sphingomonas sp. RW1 [Buenz 1993]
- 2-hydroxy-6-oxo-6-phenylhexa-2,4-dienoate + H2O -> benzoate + 2-hydroxypenta-2,4-dienoate; Pseudomonas sp., Pseudomonas sp. P20, Bacillus sp. (in: Bacteria), Bacillus sp. (in: Bacteria) JF8 [Lim 2000, Mukerjee-Dhar 2005]
- 2-hydroxy-6-oxo-6-phenylhexa-2,4-dienoate + H2O -> benzoate + 2-oxopent-4-enoate; Sphingomonas sp., Sphingomonas sp. RW1 [Buenz 1993]
- 2-hydroxy-6-oxo-6-phenylhexa-2,4-dienoic acid + H2O -> 2-hydroxypenta-2,4-dienoic acid + benzoate (i.e. HOPDA, a biphenyl meta-cleavage product); Mycobacterium tuberculosis, Mycobacterium tuberculosis H37Rv [Lack 2010]
- 2-hydroxy-6-oxo-6-phenylhexa-2,4-dienoic acid + H2O -> ? (i.e. HOPDA); Paraburkholderia xenovorans [Ruzzini 2012a]
- 2-hydroxy-6-oxo-6-phenylhexa-2,4-dienoic acid + H2O -> benzoate + 2-hydroxypenta-2,4-dienoic acid; Paraburkholderia xenovorans [Horsman 2006]
- 3-isopropylcatechol + H2O -> ?; Pseudomonas cruciviae, Pseudomonas cruciviae S93 B1 [Omori 1986]
- 3-methylcatechol + H2O -> ?; Pseudomonas cruciviae, Pseudomonas cruciviae S93 B1 [Omori 1986]
- 4,11-dicarboxy-8-hydroxy-9-methoxy-2-hydroxy-6-oxo-6-phenyl-hexa-2,4-dienoate + H2O -> 5-carboxyvanillate + 4-carboxy-2-hydroxypenta-2,4-dienoate (mechanism in which the metallocenter primarily catalyzes substrate tautomerization and the water required for the hydrolytic half-reaction is activated in a substrate-assisted manner); Sphingobium sp. SYK-6 [Kuatsjah 2018]
- 4,5-9,10-diseco-3-hydroxy-5,9,17-trioxoandrosta-1(10),2-diene-4-oic acid + H2O -> 3-[(7aR)-7a-hydroxy-1,5-dioxooctahydro-1H-inden-4-yl]propanoic acid + (2Z,4Z)-5-hydroxyhexa-2,4-dienoic acid (i.e. DSHA, a cholesterol meta-cleavage product); Mycobacterium tuberculosis, Mycobacterium tuberculosis H37Rv [Lack 2010]
- 4-nitrophenyl benzoate + H2O -> 4-nitrophenol + benzoate (the serine nucleophile is activated by the His-Asp dyad); Paraburkholderia xenovorans [Ruzzini 2012a]
- 8-(2-chlorophenyl)-2-hydroxy-5-methyl-6-oxoocta-2,4-dienoic acid + H2O -> 2-hydroxypenta-2,4-dienoic acid + benzoate (i.e. HOPODA, a HOPDA synthetic analogue); Mycobacterium tuberculosis, Mycobacterium tuberculosis H37Rv [Lack 2010]
- biphenyl-2,3-diol + H2O -> ?; Pseudomonas cruciviae, Pseudomonas cruciviae S93 B1 [Omori 1986]
- catechol + H2O -> ?; Pseudomonas cruciviae, Pseudomonas cruciviae S93 B1 [Omori 1986]
- ethyl-2-acetoxy-6-keto-6-phenylhexa-2,4-dienoate + H2O -> benzoate + ethyl 2-(acetyloxy)penta-2,4-dienoate; Escherichia coli [Li 2006a]
- ethyl-2-acetoxy-6-keto-6-phenylhexa-2,4-dienoate + H2O -> benzoate + ethyl-2-(acetyloxy)penta-2,4-dienoate; Paraburkholderia xenovorans [Li 2006a]
- meta-ring fission intermediate + H2O -> ? (catalysis of the hydrolytic C-C cleavage on biphenyl degradation pathway); Paraburkholderia xenovorans [Li 2006b]
- meta-ring fission intermediate + H2O -> ? (catalysis of the hydrolytic C-C cleavage on phenylpropionic acid pathway); Escherichia coli [Li 2006b]

Cofactors:
- no cofactor requirement; Pseudomonas sp. [Riddle 2003]

Metals and ions:
- Zn2+ (Zn2+-dependent enzyme. 4,11-Dicarboxy-8-hydroxy-9-methoxy-2-hydroxy-6-oxo-6-phenyl-hexa-2,4-dienoate coordinates to the Zn2+ in a bidentate manner via the 1-carboxylate and 2-oxo groups); Sphingobium sp. SYK-6 [Kuatsjah 2018]

Inhibitors (-):
- insensitive to EDTA; Arthrobacter sp. YC-RL1 [Jia 2019]
- no effects by n-propanol and 2-propanol; Paraburkholderia xenovorans [Ruzzini 2012a]
- (2E,4Z)-2,4-dihydroxy-6-oxo-6-phenylhexa-2,4-dienoic acid (competitively inhibits); Burkholderia cepacia [Seah 2000]
- (2E,4Z)-4-chloro-2-hydroxy-6-oxo-6-phenylhexa-2,4-dienoic acid (competetively inhibits the enzyme more effectively than (2Z,4E)-3-chloro-2-hydroxy-6-oxo-6-phenylhexa-2,4-dienoic acid); Rhodococcus globerulus [Seah 2001]
- (2E,4Z)-4-chloro-2-hydroxy-6-oxo-6-phenylhexa-2,4-dienoic acid (competitively inhibits); Burkholderia cepacia [Seah 2000]
- (2Z,4E)-3-chloro-2-hydroxy-6-oxo-6-phenylhexa-2,4-dienoic acid; Rhodococcus globerulus [Seah 2001]
- (2Z,4E)-3-chloro-2-hydroxy-6-oxo-6-phenylhexa-2,4-dienoic acid (competitively inhibits); Burkholderia cepacia [Seah 2000]
- CHAPS; Arthrobacter sp. YC-RL1 [Jia 2019]
- DEPC; Arthrobacter sp. YC-RL1 [Jia 2019]
- DTT; Arthrobacter sp. YC-RL1 [Jia 2019]
- ethanol; Paraburkholderia xenovorans [Ruzzini 2012a]
- methanol; Paraburkholderia xenovorans [Ruzzini 2012a]
- NBS; Arthrobacter sp. YC-RL1 [Jia 2019]
- PMSF; Arthrobacter sp. YC-RL1 [Jia 2019]
- PMSF (inhibition of semipurified enzyme); Comamonas testosteroni [Ahmad 1995]
- SDS; Arthrobacter sp. YC-RL1 [Jia 2019]
- Trition X-100; Arthrobacter sp. YC-RL1 [Jia 2019]
- Tween 20; Arthrobacter sp. YC-RL1 [Jia 2019]
- Tween 80; Arthrobacter sp. YC-RL1 [Jia 2019]

Ki:
- 0.00057 mM for (2Z,4E)-3-chloro-2-hydroxy-6-oxo-6-phenylhexa-2,4-dienoic acid; Burkholderia cepacia [Seah 2000]
- 0.00095 mM for (2E,4Z)-2,4-dihydroxy-6-oxo-6-phenylhexa-2,4-dienoic acid; Burkholderia cepacia [Seah 2000]
- 0.0036 mM for (2E,4Z)-4-chloro-2-hydroxy-6-oxo-6-phenylhexa-2,4-dienoic acid; Burkholderia cepacia [Seah 2000]

KM:
- Michaelis-Menten steady-state kinetics, stopped-flow measurements; Dyella ginsengisoli [Zhou 2013]
- in the steady-state hydrolysis of HOPDA, kcat/Km values are independent of methanol concentration, while both kcat and Km values increase with methanol concentration, stopped-flow spectrophotometry and steady-state kinetics, overview; Paraburkholderia xenovorans [Ruzzini 2012a]
- pre-steady-state kinetic burst of BphD; Paraburkholderia xenovorans [Ruzzini 2012b]
- values between 0.00013 and 0.00106 mM for processing of the 6-acryl-2-hydroxy-6-ketohexa-2,4-dienoic acid substrates; Pseudomonas sp. [Speare 2004]
- 0.00013 mM for (2E,4E)-2-hydroxy-6-(4-chlorophenyl)-6-oxohexa-2,4-dienoic acid; Burkholderia cepacia [Seah 2000]
- 0.00019 mM for (2E,4E)-2-hydroxy-6-oxo-6-phenylhexa-2,4-dienoic acid (not chlorinated); Burkholderia cepacia [Seah 2000]
- 0.0002 mM for 2-Hydroxy-6-oxo-6-phenylhexa-2,4-dienoic acid (pH 7.5, 25°C, recombinant wild-type BphD, without methanol); Paraburkholderia xenovorans [Ruzzini 2012a]
- 0.00028 mM for 2,6-dioxo-6-phenylhexa-3-enoate (pH 7.0, 25°C, mutant M148D); Dyella ginsengisoli [Zhou 2013]
- 0.0003 mM for 2-Hydroxy-6-oxo-6-phenylhexa-2,4-dienoic acid (wild-type at 3.2°C); Paraburkholderia xenovorans [Horsman 2006]
- 0.00033 mM for (2E,4E)-6-(2-chlorophenyl)-2-hydroxy-6-oxohexa-2,4-dienoic acid; Burkholderia cepacia [Seah 2000]
- 0.00043 mM for (2E,4E)-6-(3-chlorophenyl)-2-hydroxy-6-oxohexa-2,4-dienoic acid; Rhodococcus globerulus [Seah 2001]
- 0.00044 mM for 2,6-dioxo-6-phenylhexa-3-enoate (pH 7.0, 25°C, mutant M148S); Dyella ginsengisoli [Zhou 2013]
- 0.00046 mM for (2E,4E)-6-(3-chlorophenyl)-2-hydroxy-6-oxohexa-2,4-dienoic acid; Burkholderia cepacia [Seah 2000]
- 0.00047 mM for (2E,4E)-2-hydroxy-6-oxo-6-phenylhexa-2,4-dienoic acid (not chlorinated); Rhodococcus globerulus [Seah 2001]
- 0.00047 mM for 2,6-dioxo-6-phenylhexa-3-enoate (pH 7.0, 25°C, mutant M148W); Dyella ginsengisoli [Zhou 2013]
- 0.00054 mM for (2Z,4E)-3-chloro-2-hydroxy-6-oxo-6-phenylhexa-2,4-dienoic acid; Burkholderia cepacia [Seah 2000]
- 0.00058 mM for 2,6-dioxo-6-phenylhexa-3-enoate (pH 7.0, 25°C, mutant M148R); Dyella ginsengisoli [Zhou 2013]
- 0.00065 mM for (2E,4E)-2-hydroxy-6-(4-chlorophenyl)-6-oxohexa-2,4-dienoic acid; Rhodococcus globerulus [Seah 2001]
- 0.00071 mM for 2-hydroxy-6-oxo-6-phenylhexa-2,4-dienoate (at 60°C); Bacillus sp. (in: Bacteria) [Mukerjee-Dhar 2005]
- 0.00074 mM for 2,6-dioxo-6-phenylhexa-3-enoate (pH 7.0, 25°C, mutant M148H); Dyella ginsengisoli [Zhou 2013]
- 0.00075 mM for (2E,4E)-6-(3,4-dichlorophenyl)-2-hydroxy-6-oxohexa-2,4-dienoic acid; Rhodococcus globerulus [Seah 2001]
- 0.00075 mM for 2,6-dioxo-6-phenylhexa-3-enoate (pH 7.0, 25°C, wild-type enzyme); Dyella ginsengisoli [Zhou 2013]
- 0.00078 mM for 2,6-dioxo-6-phenylhexa-3-enoate (pH 7.0, 25°C, mutant M148I); Dyella ginsengisoli [Zhou 2013]
- 0.00079 mM for 2,6-dioxo-6-phenylhexa-3-enoate (pH 7.0, 25°C, mutant M148T); Dyella ginsengisoli [Zhou 2013]
- 0.00085 mM for 2-hydroxy-6-oxo-6-phenylhexa-2,4-dienoate (at 25°C); Bacillus sp. (in: Bacteria) [Mukerjee-Dhar 2005]
- 0.00085 mM for 2-Hydroxy-6-oxo-6-phenylhexa-2,4-dienoic acid (pH 7.5, 25°C, recombinant wild-type BphD, with 494 mM methanol); Paraburkholderia xenovorans [Ruzzini 2012a]
- 0.00095 mM for (2E,4Z)-2,4-dihydroxy-6-oxo-6-phenylhexa-2,4-dienoic acid; Burkholderia cepacia [Seah 2000]
- 0.00097 mM for 2,6-dioxo-6-phenylhexa-3-enoate (pH 7.0, 25°C, mutant M148C); Dyella ginsengisoli [Zhou 2013]
- 0.00104 mM for (2E,4E)-6-(3,5-chlorophenyl)-2-hydroxy-6-oxohexa-2,4-dienoic acid; Rhodococcus globerulus [Seah 2001]
- 0.0012 mM for 2,6-dioxo-6-phenylhexa-3-enoate (pH 7.0, 25°C, mutant M148K); Dyella ginsengisoli [Zhou 2013]
- 0.0012 mM for 2,6-dioxo-6-phenylhexa-3-enoate (pH 7.0, 25°C, mutant M148V); Dyella ginsengisoli [Zhou 2013]
- 0.0013 mM for 2,6-dioxo-6-phenylhexa-3-enoate (pH 7.0, 25°C, mutant M148Q); Dyella ginsengisoli [Zhou 2013]
- 0.0014 mM for 2,6-dioxo-6-phenylhexa-3-enoate (pH 7.0, 25°C, mutant M148E); Dyella ginsengisoli [Zhou 2013]
- 0.0014 mM for 2,6-dioxo-6-phenylhexa-3-enoate (pH 7.0, 25°C, mutant M148L); Dyella ginsengisoli [Zhou 2013]
- 0.0014 mM for 2,6-dioxo-6-phenylhexa-3-enoate (pH 7.0, 25°C, mutant M148N); Dyella ginsengisoli [Zhou 2013]
- 0.0017 mM for ethyl-2-acetoxy-6-keto-6-phenylhexa-2,4-dienoate (mutant D237N); Paraburkholderia xenovorans [Li 2006a]
- 0.0019 mM for 2,6-dioxo-6-phenylhexa-3-enoate (pH 7.0, 25°C, mutant M148Y); Dyella ginsengisoli [Zhou 2013]
- 0.002 mM for 2-Hydroxy-6-oxo-6-phenylhexa-2,4-dienoic acid (pH 7.5, 25°C, recombinant wild-type BphD, with 12940 mM methanol); Paraburkholderia xenovorans [Ruzzini 2012a]
- 0.002 mM for ethyl-2-acetoxy-6-keto-6-phenylhexa-2,4-dienoate (His6-BphD); Paraburkholderia xenovorans [Li 2006a]
- 0.002 mM for meta-ring fission intermediate (R188K); Paraburkholderia xenovorans [Li 2006b]
- 0.002 mM for meta-ring fission intermediate (wild-type); Paraburkholderia xenovorans [Li 2006b]
- 0.0028 mM for 2-Hydroxy-6-oxo-6-phenylhexa-2,4-dienoic acid (S112C mutant at 25°C); Paraburkholderia xenovorans [Horsman 2006]
- 0.003 mM for 2,6-dioxo-6-phenylhexa-3-enoate (pH 7.0, 25°C, mutant M148P); Dyella ginsengisoli [Zhou 2013]
- 0.0033 mM for 4,11-dicarboxy-8-hydroxy-9-methoxy-2-hydroxy-6-oxo-6-phenyl-hexa-2,4-dienoate (pH 7, 25°C); Sphingobium sp. SYK-6 [Kuatsjah 2018]
- 0.0036 mM for (2E,4Z)-4-chloro-2-hydroxy-6-oxo-6-phenylhexa-2,4-dienoic acid; Burkholderia cepacia [Seah 2000]
- 0.004 mM for (2E,4Z)-4-chloro-2-hydroxy-6-oxo-6-phenylhexa-2,4-dienoic acid; Rhodococcus globerulus [Seah 2001]
- 0.004 mM for meta-ring fission intermediate (N109A); Escherichia coli [Li 2006b]
- 0.004 mM for meta-ring fission intermediate (N109H); Escherichia coli [Li 2006b]
- 0.0042 mM for 2,6-dioxo-6-phenylhexa-3-enoate (pH 7.0, 25°C, mutant M148F); Dyella ginsengisoli [Zhou 2013]
- 0.0042 mM for meta-ring fission intermediate (C261A); Escherichia coli [Li 2006b]
- 0.0044 mM for (2E,4Z)-2,4-dihydroxy-6-oxo-6-phenylhexa-2,4-dienoic acid; Rhodococcus globerulus [Seah 2001]
- 0.0046 mM for 2-hydroxy-6-oxo-6-(2-aminophenyl)hexa-2,4-dienoic acid (at 25°C); Pseudomonas sp. [Riddle 2003]
- 0.0049 mM for (2E,4Z)-5-chloro-2-hydroxy-6-oxo-6-phenylhexa-2,4-dienoic acid; Burkholderia cepacia [Seah 2000]
- 0.0049 mM for 2,6-dioxo-6-phenylhexa-3-enoate (pH 7.0, 25°C, mutant M148G); Dyella ginsengisoli [Zhou 2013]
- 0.0051 mM for 2,6-dioxo-6-phenylhexa-3-enoate (pH 7.0, 25°C, mutant M148A); Dyella ginsengisoli [Zhou 2013]
- 0.0068 mM for meta-ring fission intermediate (wild-type); Escherichia coli [Li 2006b]
- 0.0069 mM for (2Z,4E)-3-chloro-2-hydroxy-6-oxo-6-phenylhexa-2,4-dienoic acid; Rhodococcus globerulus [Seah 2001]
- 0.008 mM for 2-Hydroxy-6-oxo-6-phenylhexa-2,4-dienoic acid (pH 7.5, 25°C); Mycobacterium tuberculosis [Lack 2010]
- 0.01 mM for meta-ring fission intermediate (F173D); Escherichia coli [Li 2006b]
- 0.0129 mM for (2E,4E)-6-(2-chlorophenyl)-2-hydroxy-6-oxohexa-2,4-dienoic acid; Rhodococcus globerulus [Seah 2001]
- 0.018 mM for (2E,4Z)-5-chloro-2-hydroxy-6-oxo-6-phenylhexa-2,4-dienoic acid; Rhodococcus globerulus [Seah 2001]
- 0.0238 mM for ethyl-2-acetoxy-6-keto-6-phenylhexa-2,4-dienoate (mutant H114A); Escherichia coli [Li 2006a]
- 0.0282 mM for meta-ring fission intermediate (R188Q); Paraburkholderia xenovorans [Li 2006b]
- 0.037 mM for ethyl-2-acetoxy-6-keto-6-phenylhexa-2,4-dienoate (mutant H265A); Paraburkholderia xenovorans [Li 2006a]
- 0.0373 mM for ethyl-2-acetoxy-6-keto-6-phenylhexa-2,4-dienoate (mutant S112A); Paraburkholderia xenovorans [Li 2006a]
- 0.038 mM for meta-ring fission intermediate (R188K); Escherichia coli [Li 2006b]
- 0.058 mM for meta-ring fission intermediate (F173G); Escherichia coli [Li 2006b]
- 0.077 mM for meta-ring fission intermediate (R188Q); Escherichia coli [Li 2006b]
- 0.14 mM for 2-hydroxy-6-oxo-6-(2-hydroxyphenyl)-hexa-2,4-dienoate (pH 7.0, 30°C); Arthrobacter sp. YC-RL1 [Jia 2019]
- 0.31 mM for 8-(2-chlorophenyl)-2-hydroxy-5-methyl-6-oxoocta-2,4-dienoic acid (pH 7.5, 25°C); Mycobacterium tuberculosis [Lack 2010]

Enzyme: EC 3.7.1.8: 2,6-dioxo-6-phenylhexa-3-enoate hydrolase.
Class: Hydrolases > Acting on carbon-carbon bonds > In ketonic substances
Synonyms: hydrolase, 2,6-dioxo-6-phenylhexa-3-enoate, HOHPDA hydrolase, 2-hydroxy-6-oxo-6-phenylhexa-2,4-dienoic acid hydrolase, HOPD hydrolase, BphD, 2-hydroxy-6-oxo-6-phenylhexa-2,4-dienoate hydrolase, HOPDA hydrolase, BphDP6, 2-hydroxy-6-oxo-6-phenylhexa-2,4-dieonic acid hydrolase, HPDA hydrolase, BphD enzyme, 6-phenyl HODA hydrolase, MhpC, 2-hydroxy-6-oxo-6-(2-aminophenyl)hexa-2,4-dienoic acid hydrolase, CarC, meta-cleavage product hydrolase, HsaD, MCP hydrolase, 2-hydroxy-6-oxo-6-phenylhexa-2, 4-dienoate hydrolase, LigY
KEGG pathways: Microbial metabolism in diverse environments
MetaCyc pathways: 2,2'-dihydroxybiphenyl degradation; 2-hydroxybiphenyl degradation; biphenyl degradation; dibenzofuran degradation
Protein:
- Pseudomonas sp., Pseudomonas sp. DJ-12, Rhodococcus sp., Escherichia coli, Rhodococcus globerulus, Rhodococcus globerulus P6, Burkholderia cepacia, Burkholderia cepacia LB400, Bacillus sp. (in: Bacteria), Bacillus sp. (in: Bacteria) JF8, Pseudomonas sp. HBP1, Paraburkholderia xenovorans [Kim 1996, Lau 1996, Li 2006a, Li 2006b, Seah 2001, Seah 2000, Mukerjee-Dhar 2005, Kohler 1993, Li 2015]
- 2 isofunctional hydrolases H1 and H2; Sphingomonas sp., Sphingomonas sp. RW1 [Buenz 1993]
- LB400; Paraburkholderia xenovorans, Pseudomonas sp., Pseudomonas sp. LB400 [Horsman 2006, Li 2006a, Li 2006b, Speare 2002, Speare 2004]
- LD2; Pseudomonas sp., Pseudomonas sp. LD2 [Riddle 2003]
- P20; Pseudomonas sp., Pseudomonas sp. P20 [Lim 2000]
- S93 B1; Pseudomonas cruciviae, Pseudomonas cruciviae S93 B1 [Omori 1986]
- gene bphD; Paraburkholderia xenovorans [Ruzzini 2012a]
- A0A0H0ZQK0; Arthrobacter sp. YC-RL1 [Jia 2019]
- bphD (B5SU85) (gene bphD); Dyella ginsengisoli, Dyella ginsengisoli LA-4 [Zhou 2013]
- bphD (P47229); Paraburkholderia xenovorans [Dong 2017]
- bphD (P47229) (gene bphD); Paraburkholderia xenovorans [Ruzzini 2012b]
- bphD (P47229) (i.e. Pseudomonas LB400); Paraburkholderia xenovorans [Siirola 2013]
- bphD (Q59324); Comamonas testosteroni [Ahmad 1995]
- bphD (Q75WN8); Rhodococcus sp., Rhodococcus sp. RHA1 [Siirola 2013]
- G2IN02; Sphingobium sp. SYK-6 [Kuatsjah 2018]
- hsaD (P9WNH5); Mycobacterium tuberculosis, Mycobacterium tuberculosis H37Rv [Lack 2010]
- hsaD (Q9KWQ6); Rhodococcus sp., Rhodococcus sp. RHA1 [Nandhagopal 2001]

References:
[Omori 1986] Omori, T.; Sugimura, K.; Ishigooka, H.; Minoda, Y. Purification and some propertiees of a 2-hydroxy-6-oxo-6-phenylhexa-2,4-dienoic acid hydrolyzing enzyme from Pseudomonas cruciviae S93 B1 involved in the degradation of biphenyl (1986), Agric. Biol. Chem., 50, 931-937.
[Buenz 1993] Buenz, P.V.; Falchetto, R.; Cook, A.M. Purification of two isofunctional hydrolases (EC 3.7.1.8) in the degradative pathway for dibenzofuran in Sphingomonas sp. strain RW1 (1993), Biodegradation, 4, 171-178.
[Ahmad 1995] Ahmad, S.; Fraser, J.; Sylvestre, M.; Larose, A.; Khan, A.; Bergeron, J.; Juteau, J.M.; Sondossi, M. Sequence of the bphD gene encoding 2-hydroxy-6-oxo-(phenylchlorophenyl) hexa-2,4-dienoic acid (HOP/cPCA) hydrolase involved in the biphenyl/polychlorinated biphenyl degradation pathway in Comamonas testosteroni: evidence suggesting involvement of Ser112 in catalytic activity (1995), Gene, 156, 69-74.
[Kim 1996] Kim, E.; Kim, Y.; Kim, C.K. Genetic structures of the genes encoding 2,3-dihydroxybiphenyl 1,2-dioxygenase and 2-hydroxy-6-oxo-6-phenylhexa-2,4-dienoic acid hydrolase from biphenyl- and 4-chlorobiphenyl-degrading Pseudomonas sp. strain DJ-12 (1996), Appl. Environ. Microbiol., 62, 262-265.
[Lau 1996] Lau, P.C.K.; Garnon, J.; Labbe, D.; Wang, Y. Location and sequence analysis of a 2-hydroxy-6-oxo-6-phenylhexa-2,4-dienoate hydrolase-encoding gene (bpdF) of the biphenyl polychlorinated biphenyl degradation pathway in Rhodococcus sp. M5 (1996), Gene, 171, 53-57.
[Horsman 2006] Horsman, G.P.; Ke, J.; Dai, S.; Seah, S.Y.; Bolin, J.T.; Eltis, L.D. Kinetic and structural insight into the mechanism of BphD, a C-C bond hydrolase from the biphenyl degradation pathway (2006), Biochemistry, 45, 11071-11086.
[Li 2006a] Li, J.J.; Li, C.; Blindauer, C.A.; Bugg, T.D. Evidence for a gem-diol reaction intermediate in bacterial C-C hydrolase enzymes BphD and MhpC from 13C NMR spectroscopy (2006), Biochemistry, 45, 12461-12469.
[Li 2006b] Li, C.; Li, J.J.; Montgomery, M.G.; Wood, S.P.; Bugg, T.D. Catalytic role for arginine 188 in the C-C hydrolase catalytic mechanism for Escherichia coli MhpC and Burkholderia xenovorans LB400 BphD (2006), Biochemistry, 45, 12470-12479.
[Speare 2002] Speare, D.M.; Olf, P.; Bugg, T.D. Hammett analysis of a C-C hydrolase-catalysed reaction using synthetic 6-aryl-2-hydroxy-6-ketohexa-2,4-dienoic acid substrates (2002), Chem. Commun. (Camb. ), 2002, 2304-2305.
[Seah 2001] Seah, S.Y.; Labbe, G.; Kaschabek, S.R.; Reifenrath, F.; Reineke, W.; Eltis, L.D. Comparative specificities of two evolutionarily divergent hydrolases involved in microbial degradation of polychlorinated biphenyls (2001), J. Bacteriol., 183, 1511-1516.
[Seah 2000] Seah, S.Y.; Labbe, G.; Nerdinger, S.; Johnson, M.R.; Snieckus, V.; Eltis, L.D. Identification of a serine hydrolase as a key determinant in the microbial degradation of polychlorinated biphenyls (2000), J. Biol. Chem., 275, 15701-15708.
[Lim 2000] Lim, J.; Lee, J.; Lim, J.; Min, K.R.; Kim, C.; Kim, Y. Characterization of the pcbD gene encoding 2-hydroxy-6-oxo-6-phenylhexa-2,4-dienoate hydrolase from Pseudomonas sp. P20 (2000), J. Microbiol. Biotechnol., 10, 258-263.
[Nandhagopal 2001] Nandhagopal, N.; Yamada, A.; Hatta, T.; Masai, E.; Fukuda, M.; Mitsui, Y.; Senda, T. Crystal structure of 2-hydroxyl-6-oxo-6-phenylhexa-2,4-dienoic acid (HPDA) hydrolase (BphD enzyme) from the Rhodococcus sp. strain RHA1 of the PCB degradation pathway (2001), J. Mol. Biol., 309, 1139-1151.
[Mukerjee-Dhar 2005] Mukerjee-Dhar, G.; Shimura, M.; Miyazawa, D.; Kimbara, K.; Hatta, T. bph genes of the thermophilic PCB degrader, Bacillus sp. JF8: characterization of the divergent ring-hydroxylating dioxygenase and hydrolase genes upstream of the Mn-dependent BphC (2005), Microbiology, 151, 4139-4151.
[Speare 2004] Speare, D.M.; Fleming, S.M.; Beckett, M.N.; Li, J.J.; Bugg, T.D. Synthetic 6-aryl-2-hydroxy-6-ketohexa-2,4-dienoic acid substrates for C-C hydrolase BphD: investigation of a general base catalytic mechanism (2004), Org. Biomol. Chem., 2, 2942-2950.
[Riddle 2003] Riddle, R.R.; Gibbs, P.R.; Willson, R.C.; Benedik, M.J. Purification and properties of 2-hydroxy-6-oxo-6-(2-aminophenyl)hexa-2,4-dienoic acid hydrolase involved in microbial degradation of carbazole (2003), Protein Expr. Purif., 28, 182-189.
[Lack 2010] Lack, N.; Yam, K.; Lowe, E.; Horsman, G.; Owen, R.; Sim, E.; Eltis, L. Characterization of a carbon-carbon hydrolase from Mycobacterium tuberculosis involved in cholesterol metabolism (2010), J. Biol. Chem., 285, 434-443.
[Ruzzini 2012a] Ruzzini, A.C.; Horsman, G.P.; Eltis, L.D. The catalytic serine of MCP hydrolases is activated differently for C-O bond cleavage than for C-C bond cleavage (2012), Biochemistry, 51, 5831-5840.
[Ruzzini 2012b] Ruzzini, A.C.; Ghosh, S.; Horsman, G.P.; Foster, L.J.; Bolin, J.T.; Eltis, L.D. Identification of an acyl-enzyme intermediate in a meta-cleavage product hydrolase reveals the versatility of the catalytic triad (2012), J. Am. Chem. Soc., 134, 4615-4624.
[Kohler 1993] Kohler, H.P.; Schmid, A.; van der Maarel, M. Metabolism of 2,2'-dihydroxybiphenyl by Pseudomonas sp. strain HBP1: production and consumption of 2,2',3-trihydroxybiphenyl (1993), J. Bacteriol., 175, 1621-8.
[Siirola 2013] Siirola, E.; Frank, A.; Grogan, G.; Kroutil, W. C-C hydrolases for biocatalysis (2013), Adv. Synth. Catal., 355, 1677-1691.
[Zhou 2013] Zhou, H.; Qu, Y.; Kong, C.; Shen, E.; Wang, J.; Zhang, X.; Ma, Q.; Zhou, J. The key role of a non-active-site residue Met148 on the catalytic efficiency of meta-cleavage product hydrolase BphD (2013), Appl. Microbiol. Biotechnol., 97, 10399-10411.
[Li 2015] Li, Y.; Zhang, R.; Du, L.; Zhang, Q.; Wang, W. Insight into the catalytic mechanism of meta-cleavage product hydrolase BphD: a quantum mechanics/molecular mechanics study (2015), RSC Adv., 5, 66591-66597.
[Kuatsjah 2018] Kuatsjah, E.; Chan, A.; Hurst, T.; Snieckus, V.; Murphy, M.; Eltis, L. Metal- and serine-dependent meta-cleavage product hydrolases utilize similar nucleophile-activation strategies (2018), ACS Catal., 8, 11622-11632 .
[Jia 2019] Jia, Y.; Wang, J.; Ren, C.; Nahurira, R.; Khokhar, I.; Wang, J.; Fan, S.; Yan, Y. Identification and characterization of a meta-cleavage product hydrolase involved in biphenyl degradation from Arthrobacter sp. YC-RL1 (2019), Appl. Microbiol. Biotechnol., 103, 6825-6836 .
[Dong 2017] Dong, L.; Zhang, S.; Liu, Y. A water-assisted nucleophilic mechanism utilized by BphD, the meta-cleavage product hydrolase in biphenyl degradation (2017), J. Mol. Graph. Model., 76, 448-455 .